Transport Outer Membrane in Escherichia coli IHE3034
Subsystem of iECOK1_1307, a genome-scale metabolic model of Escherichia coli IHE3034. It holds 1 reaction and 5 genes.

reaction | equation | compartment | EC | gene rule | PMID
Salmochelin S4 Fe III transport via ton system extracellular | H+ [periplasm] + Salmochelin-S4-Fe-III [extracellular space] -> H+ [cytosol] + Salmochelin-S4-Fe-III [periplasm] | several | - | (cirA or ECOK1_1107) and (tonB and exbD and exbB) | -

Genes: cirA, ECOK1_1107, tonB, exbD, exbB